Col6a1 mouse PMID:22024752
GO-CAM causal activity model. Organism: Mus musculus.
Gene products: Col6a1

Activities:
1. activity of Col6a1 [PMID 22024752]
   occurs in: skeletal muscle fiber [PMID 22024752]
   is causally upstream of or within autophagy [PMID 22024752]

2. activity of Col6a1 [PMID 22024752]
   occurs in: sarcoplasmic reticulum [PMID 22024752]
   is causally upstream of or within organelle organization [PMID 22024752]

3. activity of Col6a1 [PMID 22024752]
   occurs in: skeletal muscle fiber [PMID 22024752]
   is causally upstream of or within apoptotic process [PMID 22024752]

4. activity of Col6a1 [PMID 22024752]
   is causally upstream of or within response to muscle activity [PMID 22024752]

5. activity of Col6a1 [PMID 22024752]
   is causally upstream of or within mitochondrion organization [PMID 22024752]